One subsystem of Zymomonas mobilis ZM4 (BioModels BIOMD0000001088), a genome-scale metabolic model of Zymomonas mobilis: 2 reactions and 3 genes.
The model assigns no subsystems; reactions are grouped by the KEGG pathway of their KEGG reaction, so a group may be only a fragment of its pathway.

- NAD+; NAD; Nicotinamide adenine dinucleotide; DPN; Diphosphopyridine nucleotide; Nadide; beta-NAD+ + 1-Hydroxymethylnaphthalene; 1-Naphthalenemethanol → NADH; DPNH; Reduced nicotinamide adenine dinucleotide + H+;Hydron + 1-Naphthaldehyde; 1-Formylnaphthalene in the cytoplasm. alcohol dehydrogenase (EC 1.1.1.1), encoded by (P20368 [ZMO1236] and P0DJA2 [ZMO1596]) or Q5NLR4 [ZMO1722].
- NAD+; NAD; Nicotinamide adenine dinucleotide; DPN; Diphosphopyridine nucleotide; Nadide; beta-NAD+ + (2-Naphthyl)methanol; 2-Naphthalenemethanol; 2-Hydroxymethylnaphthalene → NADH; DPNH; Reduced nicotinamide adenine dinucleotide + H+;Hydron + 2-Naphthaldehyde; 2-Naphthalenecarboxaldehyde in the cytoplasm. alcohol dehydrogenase (EC 1.1.1.1), encoded by (P20368 [ZMO1236] and P0DJA2 [ZMO1596]) or Q5NLR4 [ZMO1722].

Subsystem: Naphthalene degradation